Toluene and xylene degradation (ec00622)

Organism: Escherichia coli K-12 MG1655
Source: ECMDB

Reactions of these enzymes among the pathway's metabolites:
1. 4-hydroxy-2-oxopentanoate + 4-Hydroxy-2-oxopentanoate => Pyruvic acid + Acetaldehyde; enzyme: 4-hydroxy-2-oxovalerate aldolase (mhpE)

Proteins:
2-keto-4-pentenoate hydratase (mhpD, b0350, P77608); 4-hydroxy-2-oxovalerate aldolase (mhpE, b0352, P51020); 4-oxalocrotonate tautomerase (EC:5.3.2.-) (pptA, b1461, P31992); Acetaldehyde dehydrogenase (mhpF, b0351, P77580)

Metabolites:
2-Hydroxy-2,4-pentadienoate; 2-Hydroxy-cis-hex-2,4-dienoate; 4-Hydroxy-2-oxohexanoic acid; 4-Hydroxy-2-oxopentanoate; Acetaldehyde; Acetyl-CoA; Coenzyme A; Hydrogen ion; NAD; NADH; Pyruvic acid; Water